Organism: Mycolicibacterium smegmatis (strain ATCC 700084 / mc(2)155) (Mycobacterium smegmatis)

Member: D-erythrulose-4-phosphate isomerase 2, gene derI2 (MSMEG_6787), UniProt A0R757, EC 5.3.1.34
  D-erythrulose 4-phosphate = D-erythrose 4-phosphate [RHEA:48784] PMID:26560079
  Evidence for the pathway: experimental (PMID:26560079)
Member: Erythritol/L-threitol dehydrogenase, gene eltD (MSMEG_3265), UniProt A0QXD8, EC 1.1.1.-
  erythritol + NAD(+) = D-erythrulose + NADH + H(+) [RHEA:48756] PMID:26560079
  L-threitol + NAD(+) = L-erythrulose + NADH + H(+) [RHEA:48760] PMID:26560079
  Cofactors: Zn(2+)
  Evidence for the pathway: experimental (PMID:26560079)
Member: L-erythrulose-1-phosphate isomerase, gene lerI (MSMEG_6785), UniProt A0R756, EC 5.3.1.33
  L-erythrulose 1-phosphate = D-erythrulose 4-phosphate [RHEA:49588] PMID:26560079, PMID:26978037
  Evidence for the pathway: experimental (PMID:26560079)
Member: L-erythrulose 1-kinase, gene lerK (MSMEG_6788), UniProt A0R758, EC 2.7.1.209
  L-erythrulose + ATP = L-erythrulose 1-phosphate + ADP + H(+) [RHEA:48780] PMID:26560079, PMID:26978037
  Evidence for the pathway: experimental (PMID:26560079)

Pathway: L-threitol degradation (carbohydrate metabolism) in Mycolicibacterium smegmatis (strain ATCC 700084 / mc(2)155) (Mycobacterium smegmatis).
